Organism: Paracidovorax citrulli (strain AAC00-1) (Acidovorax citrulli)

Sub-pathway: (S)-dihydroorotate from bicarbonate
Step 2 of 3: Aspartate carbamoyltransferase catalytic subunit, gene pyrB (Aave_0910), UniProt A1TKM0, EC 2.1.3.2
  carbamoyl phosphate + L-aspartate = N-carbamoyl-L-aspartate + phosphate + H(+) [RHEA:20013]
  Function: Catalyzes the condensation of carbamoyl phosphate and aspartate to form carbamoyl aspartate and inorganic phosphate, the committed step in the de novo pyrimidine nucleotide biosynthesis pathway.
  Evidence for the pathway: by sequence model

Sub-pathway: orotate from (S)-dihydroorotate (quinone route)
Step 1 of 1: Dihydroorotate dehydrogenase (quinone), gene pyrD (Aave_2455), UniProt A1TPZ2, EC 1.3.5.2
  (S)-dihydroorotate + a quinone = orotate + a quinol [RHEA:30187]
  Cofactors: FMN
  Location: Cell membrane; Peripheral membrane protein
  Function: Catalyzes the conversion of dihydroorotate to orotate with quinone as electron acceptor.
  Evidence for the pathway: by sequence model

Sub-pathway: UMP from orotate
Step 2 of 2: Orotidine 5'-phosphate decarboxylase, gene pyrF (Aave_4696), UniProt A1TW93, EC 4.1.1.23
  orotidine 5'-phosphate + H(+) = UMP + CO2 [RHEA:11596]
  Evidence for the pathway: by sequence model

Pathway: UMP biosynthesis via de novo pathway (pyrimidine metabolism) in Paracidovorax citrulli (strain AAC00-1) (Acidovorax citrulli).
